MNXR184988: reaction in the MetaNetX namespace

Reaction: (22S)-22-hydroxysitosterol (MNXM13512) + Flavin (MNXM729101) + H2O (WATER) = sitosterol (MNXM1371567) + Reduced flavin (MNXM728242) + O2 (MNXM735438)
Not balanced or not checked.
Compounds:
- (22S)-22-hydroxysitosterol (MNXM13512; chebi:187980), C29H50O2, charge 0, SMILES CC[C@H](C[C@H](O)[C@@H](C)[C@H]1CC[C@H]2[C@@H]3CC=C4C[C@@H](O)CC[C@]4(C)[C@H]3CC[C@]12C)C(C)C
- Flavin (MNXM729101; seedM:cpd11630), C12H9N4O2*, charge 0, SMILES [*]N1C2=CC(C)=C(C)C=C2N=C2C(=O)NC(=O)N=C21
- H2O (WATER; mnx:WATER), H2O, charge 0, SMILES [H]O[H]
- sitosterol (MNXM1371567; chebi:27693), C29H50O, charge 0, SMILES CC[C@H](CC[C@@H](C)[C@H]1CC[C@H]2[C@@H]3CC=C4C[C@@H](O)CC[C@]4(C)[C@H]3CC[C@]12C)C(C)C
- Reduced flavin (MNXM728242; seedM:cpd21035), C12H11N4O2*, charge 0, SMILES [*]N1C2=CC(C)=C(C)C=C2NC2C(=O)NC(=O)N=C21
- O2 (MNXM735438; chebi:15379), O2, charge 0, SMILES O=O

The same reaction in each source database:
- ModelSEED rxn43145: O2 + Sitosterol + Reduced flavin = H2O + H+ + Flavin + (22alpha)-hydroxy-sitosterol
